Drug: Sonesitatug (USAN/INN)
KEGG drug D13163

## Properties
* Formula: C6506H10024N1716O2040S40
* Exact mass: 146112.2218
* Mol weight: 146202.14
* Type: Peptide Monoclonal antibody
* Sequence: (Heavy chain) QVQLQESGPG LVKPSETLSL TCTVSGGSIS SNYAWNWIRQ PPGKGLEWIG YIYYSGNTNY NPSLKSRVTI SRDTSKNQFS LKLSSVTAAD TAVYYCATSY YGNSFIYWGQ GTLVTVSSAS TKGPSVFPLA PSSKSTSGGT AALGCLVKDY FPEPVTVSWN SGALTSGVHT FPAVLQSSGL YSLSSVVTVP SSSLGTQTYI CNVNHKPSNT KVDKRVEPKS CDKTHTCPPC PAPELLGGPS VFLFPPKPKD TLMISRTPEV TCVVVDVSHE DPEVKFNWYV DGVEVHNAKT KPREEQYNST YRVVSVLTVL HQDWLNGKEY KCKVSNKALP APIEKTISKA KGQPREPQVY TLPPSREEMT KNQVSLTCLV KGFYPSDIAV EWESNGQPEN NYKTTPPVLD SDGSFFLYSK LTVDKSRWQQ GNVFSCSVMH EALHNHYTQK SLSLSPGK (Light chain) DIVMTQSPDS LAVSLGERAT INCKSSQSLL NSGNQKNYLT WYQQKPGQPP KLLIYWASTR ESGVPDRFSG SGSGTDFTLT ISSLQAEDVA VYYCQNAYSF PWTFGQGTKV EIKRTVAAPS VFIFPPSDEQ LKSGTASVVC LLNNFYPREA KVQWKVDNAL QSGNSQESVT EQDSKDSTYS LSSTLTLSKA DYEKHKVYAC EVTHQGLSSP VTKSFNRGEC (Disulfide bridege: H22-H96, H145-H201, H221-L220, H227-H'227, H230-H'230, H262-H322, H368-H426, H'22-H'96, H'145-H'201, H'221-L'220, H'262-H'322, H'368-H'426, L23-L94, L140-L200, H'23-L'94, L'140-L'200)

## Efficacy
* Antineoplastic

## Targets
* CLDN18

## Pathways of the targets
* Cell adhesion molecule (CAM) interaction (hsa04514)
* Tight junction (hsa04530)
* Leukocyte transendothelial migration (hsa04670)

## Classification
* Target-based classification of drugs > Cell surface molecules and ligands > Other cell surface molecules > Other > CLDN18

## Cross-references
* CAS: 2883771-43-3
* PubChem: 518520883
